Signal Transduction in Fibroblasts (SBML model, repository cellcollective/ccapi) (part 1 of 4)

Publication: PMID 18250321

This model represents a set of generic, commonly expressed receptor signaling pathways, including EGFR, G-protein-coupled receptor (alpha i, alpha q, alpha 12/13, and alpha s ligands), integrin, and stress pathways.

Compartments: extracellular; cytosol

Species
- ExtPump [extracellular]: symbol S_18; fixed
- alpha_1213L [extracellular]: symbol S_51; fixed
- alpha_iL [extracellular]: symbol S_64; fixed
- alpha_sL [extracellular]: symbol S_68; fixed
- alpha_qL [extracellular]: symbol S_121; fixed
- IL1_TNF [extracellular]: symbol S_124; fixed
- ECM [extracellular]: symbol S_131; fixed. Extracellular matrix protein 1 [Homo sapiens (human)]
- Stress [extracellular]: symbol S_133; fixed
- EGF [extracellular]: symbol S_139; fixed. Epidermal growth factor UniProt ID: P01133 Gene Name: EGF Gene ID: 1950
- Palpha_iR [cytosol]: symbol S_1; initial 0; levels 0-1
- Cbp [cytosol]: symbol S_2; initial 0; levels 0-1. membrane-anchored scaffold protein for Csk
- EGFR [cytosol]: symbol S_3; initial 0; levels 0-1. EGFR_PM is ON when EGF AND (PKC is OFF), unless ({EGF AND Cbl} are ON} AND PKC is OFF). Independently of that, EGFR_PM can also be ON if (PKC AND Ca) are ON AND (alpha-q_R OR alpha-i_R OR alpha-12_13_R) are ON. PTP1b is a negative regulator, but because it is more involved in the recycling endosome (not included in our network), it will fall out of logic {[30], [3], Bourdeau}. ==[[EGFR_PM]]== =
- PIP2_45 [cytosol]: symbol S_4; initial 0; levels 0-1. Phosphatidylinositol-4,5-biphosphate.
- TAK1 [cytosol]: symbol S_5; initial 0; levels 0-1. MAP3K7 = mitogen-activated protein kinase kinase kinase 7 UniProt ID: O43318 Gene Name: MAP3K7
- Ga_1213 [cytosol]: symbol S_6; initial 0; levels 0-1
- Ras [cytosol]: symbol S_7; initial 0; levels 0-1. Ras-like Protein UniProt Accession ID: P0CQ42
- alpha_qR [cytosol]: symbol S_8; initial 0; levels 0-1
- ARF [cytosol]: symbol S_9; initial 0; levels 0-1. ADP ribosylation factor family of GTP-binding proteins
- PTPPEST [cytosol]: symbol S_10; initial 0; levels 0-1
- Talin [cytosol]: symbol S_11; initial 0; levels 0-1. Uniprot ID: Q9Y490
- p38 [cytosol]: symbol S_12; initial 0; levels 0-1. Mitogen-activated protein kinase 14 UniProt ID: Q16539
- Raf [cytosol]: symbol S_13; initial 0; levels 0-1. Zinc fingers and homeoboxes 2 [Homosapiens (human)] Uniprot ID: P04049
- Akt [cytosol]: symbol S_14; initial 0; levels 0-1. v-akt murine thymoma viral oncogene homolog 1 [Homo sap
- PLC_g [cytosol]: symbol S_15; initial 0; levels 0-1. Phospholipase C, gamma 1 (PLCG1) UniProt Accession ID: P19174 Gene Name: PLCG1 NCBI Gene ID: 5535
- Mekk4 [cytosol]: symbol S_16; initial 0; levels 0-1. Mitogen-activated protein kinase kinase kinase 4 Uniprot ID: Q9Y6R4 Gene Name: MAP3K4
- PLD [cytosol]: symbol S_17; initial 0; levels 0-1. Uniprot ID: Q13393 Uniprot ID: O14939 Uniprot ID: Q8N7P1 Uniprot ID: Q8IV08
- p115RhoGEF [cytosol]: symbol S_19; initial 0; levels 0-1
- Graf [cytosol]: symbol S_20; initial 0; levels 0-1
- AC [cytosol]: symbol S_21; initial 0; levels 0-1. adenylate cyclase
- TAO_12 [cytosol]: symbol S_22; initial 0; levels 0-1
- PKC_primed [cytosol]: symbol S_23; initial 0; levels 0-1
- ASK1 [cytosol]: symbol S_24; initial 0; levels 0-1. Uniprot ID: Q99683
- PAK [cytosol]: symbol S_25; initial 0; levels 0-1. Uniprot ID: Q13177 Uniprot ID: Q13153
- IP3 [cytosol]: symbol S_26; initial 0; levels 0-1. There are three forms of IP3: Inositol-trisphosphate 3-kinase A, UniProt ID: P23677 (activated by calmodulin [3]). Inositol-trisphosphate 3-kinase B,
- DAG [cytosol]: symbol S_27; initial 0; levels 0-1. Diacylglycerol PubChem ID: 6026790
- Raf_Loc [cytosol]: symbol S_28; initial 0; levels 0-1
- Erk [cytosol]: symbol S_29; initial 0; levels 0-1. mitogen-activated protein kinase Mitogen-activated protein kinase 1 UniProt ID: P28482
- Tiam [cytosol]: symbol S_30; initial 0; levels 0-1. Uniprot ID: Q13009
- PIP2_34 [cytosol]: symbol S_31; initial 0; levels 0-1. Phosphatidylinositol (3,4)-biphosphate.
- RhoK [cytosol]: symbol S_32; initial 0; levels 0-1
- Cas [cytosol]: symbol S_33; initial 0; levels 0-1. Uniprot ID: P56945
- PTPa [cytosol]: symbol S_34; initial 0; levels 0-1
- Crk [cytosol]: symbol S_35; initial 0; levels 0-1. v-crk sarcoma virus CT10 oncogene homolog Uniprot ID: P07333 Gene Name: CRK
- MKK3 [cytosol]: symbol S_36; initial 0; levels 0-1. Mitogen-activated protein kinase kinase 3 [Homo sapiens(human)]
- Shc [cytosol]: symbol S_37; initial 0; levels 0-1. Src homology 2 domain containing transforming protein 1 UniProt ID:P29353 Gene Name: SHC1 Gene ID: 6464
- SHP2 [cytosol]: symbol S_38; initial 0; levels 0-1. Tyrosine-protein phosphatase non-receptor type 11 UniProt ID: Q06124 Gene Name: PTPN11
- Mekk2 [cytosol]: symbol S_39; initial 0; levels 0-1
- cAMP [cytosol]: symbol S_40; initial 0; levels 0-1. Cyclic AMP Uniprot ID: P49913
- Sos [cytosol]: symbol S_41; initial 0; levels 0-1. Son of sevenless homolog 1 (Drosophila) [Homo sapiens (human)] Uniprot ID: Q07889
- Gbg_1213 [cytosol]: symbol S_42; initial 0; levels 0-1
- Raf_Rest [cytosol]: symbol S_43; initial 0; levels 0-1
- PI4K [cytosol]: symbol S_44; initial 0; levels 0-1
- PKC [cytosol]: symbol S_45; initial 0; levels 0-1. The protein kinase c family consists of 15 isozymes in humans [49]. Protein Kinase C alpha Uniprot ID: P17252 Gene Name: PRKCA Gene ID:5578
- alpha_sR [cytosol]: symbol S_46; initial 0; levels 0-1
- Csk [cytosol]: symbol S_47; initial 0; levels 0-1. C-terminal Src kinase Csk regulation has been reviewed in [18] Uniprot ID: P41240
- Sek1 [cytosol]: symbol S_48; initial 0; levels 0-1. Also known as MKK4 or MAP2K4. Uniprot ID: P45985
- MLK1 [cytosol]: symbol S_49; initial 0; levels 0-1
- PDE4 [cytosol]: symbol S_50; initial 0; levels 0-1
- PLA2 [cytosol]: symbol S_52; initial 0; levels 0-1
- Ral [cytosol]: symbol S_53; initial 0; levels 0-1
- RasGRF_GRP [cytosol]: symbol S_54; initial 0; levels 0-1
- AND_34 [cytosol]: symbol S_55; initial 0; levels 0-1
- PTP1b [cytosol]: symbol S_56; initial 0; levels 0-1
- DOCK180 [cytosol]: symbol S_57; initial 0; levels 0-1. Dedicator of cytokinesis 1 [Homo sapiens(human)] U
- NIK [cytosol]: symbol S_58; initial 0; levels 0-1. Mitogen-activated protein kinase kinase kinase 14 [Homo sapiens (human)]
- Pix_Cool [cytosol]: symbol S_59; initial 0; levels 0-1. Cool/Pix proteins
- B_Parvin [cytosol]: symbol S_60; initial 0; levels 0-1. Beta Parvin
- RKIP [cytosol]: symbol S_61; initial 0; levels 0-1
- WASP [cytosol]: symbol S_62; initial 0; levels 0-1. Uniprot ID: P42768
- MKK6 [cytosol]: symbol S_63; initial 0; levels 0-1. Mitogen-activated protein kinase kinase 6 UniProt ID: P52564
- Cdc42 [cytosol]: symbol S_65; initial 0; levels 0-1. Cell division cycle 42 [Homo sapiens (human)]
- MKK7 [cytosol]: symbol S_66; initial 0; levels 0-1. Mitogen-activated protein kinase kinase 7 UniProt ID: O14733
- PIP3_345 [cytosol]: symbol S_67; initial 0; levels 0-1. Phosphatidylinositol (3,4,5)-triphosphate.
- GRK [cytosol]: symbol S_69; initial 0; levels 0-1. G protein-coupled receptor kinase (unspecified)
- MLK3 [cytosol]: symbol S_70; initial 0; levels 0-1. Mitogen-activated protein kinase kinase kinase 11 UniProt ID: Q16584
- Actin [cytosol]: symbol S_71; initial 0; levels 0-1. Actin (Homo sapiens) Uniprot ID: P60709 Gene Name: ACTB Gene ID: 60
- Fak [cytosol]: symbol S_72; initial 0; levels 0-1. Protein tyrosine kinase 2 [Homo sapiens (human)]
- Ca [cytosol]: symbol S_73; initial 0; levels 0-1. Calcium Ion PubChem ID:
- B_Arrestin [cytosol]: symbol S_74; initial 0; levels 0-1. Beta-adrenergic receptor kinase 1 UniProt ID: P25098
- Gbg_q [cytosol]: symbol S_75; initial 0; levels 0-1
- alpha_1213R [cytosol]: symbol S_76; initial 0; levels 0-1
- CaM [cytosol]: symbol S_77; initial 0; levels 0-1. Calmodulin calcium-binding messenger protein Uniprot ID: P62158
- Arp_23 [cytosol]: symbol S_78; initial 0; levels 0-1. Uniprot ID: P61160
- Gas [cytosol]: symbol S_79; initial 0; levels 0-1
- Gbg_i [cytosol]: symbol S_80; initial 0; levels 0-1
- Palpha_qR [cytosol]: symbol S_81; initial 0; levels 0-1
- RGS [cytosol]: symbol S_82; initial 0; levels 0-1
- p120RasGAP [cytosol]: symbol S_83; initial 0; levels 0-1
- Mekk1 [cytosol]: symbol S_84; initial 0; levels 0-1. Mitogen-activated protein kinase kinase kinase 1 UniProt ID: Q13233
- PDK1 [cytosol]: symbol S_85; initial 0; levels 0-1. 3-phosphoinositide-dependent protein kinase 1 Uniprot ID: Q15118 Gene Name: PDPK1
- PA [cytosol]: symbol S_86; initial 0; levels 0-1. Phosphatidic acid PubChem ID:
- Trafs [cytosol]: symbol S_87; initial 0; levels 0-1
- PKA [cytosol]: symbol S_88; initial 0; levels 0-1
- RalGDS [cytosol]: symbol S_89; initial 0; levels 0-1
- SAPK [cytosol]: symbol S_90; initial 0; levels 0-1. Uniprot ID: Q15759 Uniprot ID: P45983
- Gab1 [cytosol]: symbol S_91; initial 0; levels 0-1. GRB2-associated binding protein 1 UniProt ID: Q13480
- IP3R1 [cytosol]: symbol S_92; initial 0; levels 0-1. Uniprot ID: Q14643
- AA [cytosol]: symbol S_93; initial 0; levels 0-1. AA is activated by PLA2 [1], Lewis, [5], Akiba, [7], Cummings, [2].
- PI3K [cytosol]: symbol S_94; initial 0; levels 0-1. phosphoinositide-3-kinase catalytic, alpha polypeptide (PIK3CA) UniProt Accession ID: P42336 catalytic, beta polypeptide (PIK3CB) UniProt Accessio